Text mining of the figure suggests these Homo sapiens genes: SMYD2, SETD6, RELA, MCM4

Caption: A. Methylation signaling via H3K4me3. Trimethylation of H3K4 by the SET1 family of KMTs leads to recognition of the methylated histone by PHD finger-containing proteins and downstream regulation of transcription and V(D)J recombination [-] (reviewed in [, , , ]). This methylation mark is removed by JARID1 family of demethylases (reviewed in [, , ]). B. Methylation signaling via p53K370 methylation. p53 is monomethylated at lysine 370 by Smyd2 []. Dimethylation by an unknown methyltransferase recruits 53BP1 and regulates transcription []. These methyl marks can be removed by LSD1 []. C. Methylation signaling via RelAK310me1. SETD6 catalyzes addition of one methyl group to lysine 310 of the NF-κB subunit RelA []. This mark is recognized by GLP and leads to tonic repression of target genes [, ]. GLP binding is inhibited by phosphorylation of an adjacent serine residue [, ]. D. Methylation signaling via MCM4K216me1. Monomethylation of the replication licensing factor MCM4 at lysine 216 was identified in a proteomic screen for methylated proteins []. The writer, reader, eraser, and function of this mark are unknown; it provides an example of methylation for which the signaling pathway has not yet been established.
Paper: An Unexpected Journey: Lysine Methylation Across the Proteome. Kaitlyn E. Moore, et al. Biochim Biophys Acta. ;1839(12):1395-1403. PMC4139483, F1
Pathway figure: An Unexpected Journey: Lysine Methylation Across the Proteome
